Organism: Homo sapiens

Causal relations, from stimulus to outcome:
1. TBX21 (T-box transcription factor TBX21) up-regulates TBX21.
  Evidence (PMID 16386358; Homo sapiens): In turn, T-bet is an IFN-gamma activator (Szabo et al., 2000), thus creating an indirect positive feedback. Furthermore, it has been shown that ectopic T-bet is able to induce the transcription of its own gene
2. TBX21 represses the expression of IL10 by transcriptional regulation (indirect).
  Evidence (PMID 20154735; Mus musculus, T-lymphocyte): Similarly, an increase in IL-10 expression was observed in mice deficient for the TH1 cell-specific transcription factor T-bet (also known as TBX21) that were infected with M.tuberculosis, suggesting that T-bet might have a role in the negative regulation of IL-10 expression by TH1 cells
3. IL10 (Interleukin-10) up-regulates IL10RA by binding.
  Evidence (PMID 10347215; Homo sapiens, macrophage, B-lymphocyte): Functionally active il-10 receptors are composed of two distinct subunits. The il-10 receptor ? Chain is a 110-kda polypeptide that plays the dominant role in mediating high affinity ligand binding and signal transduction. The il-10 receptor ? Subunit (also known as crf2_4) is predicted to be a 40-kda polypeptide that is largely required only for signaling
4. IL10 up-regulates the activity of IL10RA by binding.
  Evidence (PMID 26260587; Homo sapiens, macrophage): IL10 is a classic anti-inflammatory cytokine and its molecular signalling pathway has been well characterized in macrophages and T lymphocytes. Secreted IL10 cytokine binds to the IL10 receptor 1 (IL10R1) on membrane surfaces, and IL10R1 dimerizes with IL10R2 to exert its downstream effects.
5. IL10RA (Interleukin-10 receptor subunit alpha) up-regulates the activity of JAK1 by binding.
  Evidence (PMID 10347215; Homo sapiens, macrophage, B-lymphocyte): Specifically, il-10 effects the activation of jak1 (associated with the il-10 receptor alpha Chain) and tyk2 (associated with the il-10 receptor beta Chain) and induces the activation of stat1, stat3, and, in some cells, stat5.
6. IL10RA up-regulates the activity of JAK2 by phosphorylation.
  Evidence (PMID 26260587; Homo sapiens, macrophage): IL10R2 recruits cytoplasmic protein Jak1 followed by phosphorylation of tyrosine at position 705 in the STAT3 (705Y-STAT3) molecule. Phosphorylated STAT3 forms a homodimer, which is then translocated to the nucleus to facilitate transcriptional regulation of target genes.
7. IL10RA up-regulates the activity of JAK1.
  Evidence (PMID 26260587; Homo sapiens, macrophage): IL10R2 recruits cytoplasmic protein Jak1 followed by phosphorylation of tyrosine at position 705 in the STAT3 (705Y-STAT3) molecule. Phosphorylated STAT3 forms a homodimer, which is then translocated to the nucleus to facilitate transcriptional regulation of target genes.
8. JAK2 (Tyrosine-protein kinase JAK2) up-regulates JAK2 by phosphorylation at Tyr868 (GSVEMCRyDPLQDNT), Tyr221 (IRAKIQDyHILTRKR), Tyr966 (QICKGMEyLGTKRYI).
  Evidence (PMID 20304997; Homo sapiens, HEK-293 cell): Tyrosines 868, 966, and 972 in the kinase domain of jak2 are autophosphorylated and required for maximal jak2 kinase activity
  Evidence (PMID 15143187; Homo sapiens, HEK-293 cell): Autophosphorylation of jak2 on tyrosines 221 and 570 regulates its activity with phosphorylation of tyrosine 221 increasing kinase activity
9. JAK2 up-regulates the activity of JAK2 by phosphorylation at Tyr221 (IRAKIQDyHILTRKR), Tyr637 (KFGSLDTyLKKNKNC), Tyr1007 (VLPQDKEyYKVKEPG), Tyr201 (DQTPLAIyNSISYKT), Tyr813 (NSLFTPDyELLTEND), Tyr972 (EYLGTKRyIHRDLAT).
  Evidence (PMID 15143187; Homo sapiens, HEK-293 cell): JAK2 is autophosphorylated on tyrosines 221 and 1007. tyrosines 221 and 570 in JAK2 may serve as regulatory sites in JAK2, with phosphorylation of tyrosine 221 increasing kinase activity and phosphorylation of tyrosine 570 decreasing kinase activity
  Evidence (PMID 19364823; Homo sapiens, HEK-293 cell; 16705160:The effect of Ser523 on Jak2 function was independent of Tyr570-mediated inhibition.): Analysis of in vitro autophosphorylated jak2while cytokine receptor stimulation mediates the phosphorylation of both tyr317 and tyr637, these residues oppositely regulate jak2-dependent signaling: the mutation of tyr317 enhances jak2 function, suggesting a role for the phosphorylation of tyr317 in the inhibition of jak2. Conversely, mutation of tyr637 reduces jak2 signaling, suggesting a role for the phosphorylation of this residue in the activation of jak2.
  Evidence (PMID 9111318; in vitro): Multiple autophosphorylation sites on Jak2, including Y1007 and Y1008. Activation of Jak2 catalytic activity requires phosphorylation of Y1007 in the kinase activation loop.
  Evidence (PMID 17027227; Chlorocebus aethiops, COS-7 cell): Site of Jak2 tyrosine autophosphorylation; namely, tyrosine 201. Jak2 tyrosine residue 201 was the principal mediator of SHP-2 binding as conversion of this tyrosine residue to phenylalanine abolished this interaction
  Evidence (PMID 15121872; Homo sapiens, HEK-293 cell; 16705160:The effect of Ser523 on Jak2 function was independent of Tyr570-mediated inhibition.): Tyrosine 813 is a site of jak2 autophosphorylation critical for activation of jak2 by sh2-b betawe show that phosphorylation of tyrosine 813 is required for the sh2 domain-containing adapter protein sh2-b beta to bind jak2 and to enhance the activity of jak2 and stat5b.
  Evidence (PMID 20304997; Homo sapiens, HEK-293 cell): Tyrosines 868, 966, and 972 in the kinase domain of jak2 are autophosphorylated and required for maximal jak2 kinase activity
10. JAK2 down-regulates the activity of JAK2 by phosphorylation at Tyr570 (VRREVGDyGQLHETE), Ser523 (GVSDVPTsPTLQRPT).
  Evidence (PMID 15143187; Homo sapiens, HEK-293 cell): JAK2 is autophosphorylated on tyrosines 221 and 1007. tyrosines 221 and 570 in JAK2 may serve as regulatory sites in JAK2, with phosphorylation of tyrosine 221 increasing kinase activity and phosphorylation of tyrosine 570 decreasing kinase activity
  Evidence (PMID 21841788; Homo sapiens): The jak2 jh2 domain functions as a negative regulator and is presumed to be a catalytically inactive pseudokinase, but the mechanism(s) for its inhibition of jak2 remains unknown. Here we show that jh2 is a dual-specificity protein kinase that phosphorylates two negative regulatory sites in jak2: ser523 and tyr570.
11. JAK2 acts, with unknown effect, on JAK2 by phosphorylation at Tyr1007 (VLPQDKEyYKVKEPG).
  Evidence (PMID 9111318; in vitro): Within the Jak2 kinase domain, there is a region that has considerable sequence homology to the regulatory region of the insulin receptor and contains two tyrosines, Y1007 and Y1008, that are potential regulatory sites. Y1007 and Y1008 are sites of trans- or autophosphorylation in vivo and in in vitro kinase reactions. Mutation of Y1007, or both Y1007 and Y1008, to phenylalanine essentially eliminated kinase activity, whereas mutation of Y1008 to phenylalanine had no detectable effect on kinase activity
12. JAK2 down-regulates JAK2 by phosphorylation at Tyr317 (TEQDLQLyCDFPNII).
  Evidence (PMID 19364823; Homo sapiens, HEK-293 cell; 16705160:the phosphorylation of Jak2 on Ser523 inhibits Jak2 activity and represents a novel mechanism for the regulation of Jak2-dependent cytokine signaling.): Analysis of in vitro autophosphorylated jak2while cytokine receptor stimulation mediates the phosphorylation of both tyr317 and tyr637, these residues oppositely regulate jak2-dependent signaling: the mutation of tyr317 enhances jak2 function, suggesting a role for the phosphorylation of tyr317 in the inhibition of jak2. Conversely, mutation of tyr637 reduces jak2 signaling, suggesting a role for the phosphorylation of this residue in the activation of jak2.
13. JAK2 up-regulates the activity of STAT3 by phosphorylation at Tyr705 (DPGSAAPyLKTKFIC).
  Evidence (PMID 9575217; Homo sapiens, Hep-G2 cell): Activation of wild type stat3: il-6 treatment causes stat3 recruitment to receptor tyrosine phosphopeptides (gp130) where it is phosphorylated on tyrosine 705 (y) by jak kinase
  Evidence (PMID 9575217; Homo sapiens, Hep-G2 cell): Inactive cytoplasmic STATs are recruited to the activated receptor by docking of the STAT SH2 domain to selected receptor tyrosine phosphopeptides, where they are in turn phosphorylated on a single tyrosine by Jak kinases. Has been identified tyrosine 705 of Stat3 as the likely site of phosphorylation by Jak kinases during signal transduction.
14. JAK1 (Tyrosine-protein kinase JAK1) up-regulates the activity of IL10RA by phosphorylation at Tyr496 (PPALAKGyLKQDPLE), Tyr446 (AAVAFQGyLRQTRCA).
  Evidence (PMID 10433356): Binding of IL-10 to the extracellular domain of IL-10R1 activates phosphorylation of the receptor-associated Janus tyrosine kinases, JAK1 and Tyk2. These kinases then phosphorylate specific tyrosine residues (Y446 and Y496) on the intracellular domain of the IL-10R1 chain. Once phosphorylated, these tyrosine residues (and their flanking peptide sequences) serve as temporary docking sites for the latent transcription factor, STAT3 (signal transducer and activator of transcription-3).
15. JAK1 up-regulates the activity of STAT3 by phosphorylation at Tyr705 (DPGSAAPyLKTKFIC).
  Evidence (PMID 19723038; Homo sapiens): The activation of stat-3 is regulated by phosphorylation of tyrosine 705 by receptor and nonreceptor protein tyrosine kinases. These include epidermal growth factor receptor (egfr) kinase, src, janus-activated kinases (jak), and extracellular signal-regulated kinase (erk).
  Evidence (PMID 26260587; Mus musculus): IL10R2 recruits cytoplasmic protein Jak1 followed by phosphorylation of tyrosine at position 705 in the STAT3 (705Y-STAT3) molecule. Phosphorylated STAT3 forms a homodimer, which is then translocated to the nucleus to facilitate transcriptional regulation of target genes.
16. JAK1 up-regulates the activity of STAT3 by binding.
  Evidence (PMID 24710148; Homo sapiens): The binding of lif to the lifr induces its heterodimerization with gp130. The formation of this complex results in the activation of the receptor-associated janus kinases (jaks), in the phosphorylation of receptor docking sites, and finally in the recruitment of src homology-2 (sh2) domain containing proteins such as stat3 (signal transducer and activator of transcription 3).
17. STAT3 (Signal transducer and activator of transcription 3) up-regulates IL10 by transcriptional regulation (indirect).
  Evidence (PMID 28713870; Homo sapiens): These data argue that, in TH2 cells, STAT3 is required for T cell IL-10 production, which in turn reinforces its own expression
  Evidence (PMID 22378047; Homo sapiens): IL-10 activates STAT3-mediated expression of genes (Il10, Tgfb1, Mrc1) associated with an M2-like phenotype
18. STAT3 down-regulates FOXP3 (indirect).
  Evidence (PMID 18156621; Homo sapiens): Our results demonstrate that IL-27 inhibits the acquisition of the Treg phenotype at the level of Foxp3. The inhibitory effect of IL-27 on Treg generation was at least partially signal transducer and activator of transcription 3 (STAT3) dependent as examined by targeted STAT3 protein inhibition using small interfering RNA (siRNA)
19. STAT3 up-regulates RORC (indirect).
  Evidence (PMID 18454151; Homo sapiens): The inflammatory cytokines IL-6, IL-21 and IL-23 share signaling pathways by activating both STAT1 and STAT3, while IL-1beta is thought to activate the kinases IRAK1 and IRAK2 through recruitment of the adaptor MyD88. Thus, STAT3 is likely to be a common denominator in the induction of RORgammaT and IL-17 expression
20. FOXP3 (Forkhead box protein P3) increases the expression of IL10 by transcriptional regulation (indirect).
  Evidence (PMID 24315995; Homo sapiens, T-lymphocyte): FoxP3, a lineage-specification factor, executes its multiple activities mostly through transcriptional regulation of target genes. We identified an interleukin-10 (IL-10)-producing FoxP3(+) T regulatory cell population that contributes to IL-10-dependent type 2 cytokine bias in breast-cancer patients. Although genetic ablation of FOXP3 inhibited IL10 transcription, genome-wide analysis ruled out its role as a transcription factor for IL10

Genes: FOXP3, IL10, IL10RA, JAK1, JAK2, RORC, STAT3, TBX21

Pathway: T-Lymphocyte: IL10
SIGNOR pathway: SIGNOR-TLymphIL10

IL-10 is a potent anti-inflammatory cytokine. It binds its receptor (IL10R1) activating JAK/STAT3 signaling pathway. STAT3 can activate ROR gamma-t and inhibit FOXP3, which is a master gene for T regulatory cells. TBET transcription factor promotes Th1 differentiation and inhibits IL-10 gene transcription, while FOXP3 has been identified as a promoter of IL-10 transcription